PC
Type: protein
Organism: Homo sapiens
Identifier: P11498
Protein name: Pyruvate carboxylase, mitochondrial

Curated causal relations that act on it:
1. MAFA (Transcription factor MafA) increases the expression of PC by transcriptional regulation (indirect).
  Evidence (PMID 17149590; Homo sapiens): the expression of important beta cell genes, e.g. those encoding solute carrier family 2 (facilitated glucose transporter), member 2 (formerly known as GLUT2), pancreatic and duodenal homeobox factor 1 (PDX1), NK6 transcription factor-related, locus 1 (NKX6-1), glucagon-like peptide 1 receptor (GLP1R), prohormone convertase 1/3 (PCSK1) and pyruvate carboxylase (PC), was regulated positively by MAFA and negatively by DN-MAFA.
2. PDK4 ([Pyruvate dehydrogenase (acetyl-transferring)] kinase isozyme 4, mitochondrial) down-regulates the activity of PC by phosphorylation.
  Evidence (PMID 20638986; Homo sapiens): PDK4 phosphorylates and inhibits the pyruvate dehydrogenase complex (PDC) which catalyzes the conversion of pyruvate to acetyl-CoA in the glucose oxidation pathway.